Organism: Homo sapiens
Category: Metabolite Pathway / Drug Action

## Summary
Cyclizine is a first-generation piperazine H1-antihistamine. H1-antihistamines interfere with the agonist action of histamine at the H1 receptor and are administered to attenuate inflammatory process in order to treat conditions such as allergic rhinitis, allergic conjunctivitis, and urticaria. Reducing the activity of the NF-κB immune response transcription factor through the phospholipase C and the phosphatidylinositol (PIP2) signalling pathways also decreases antigen presentation and the expression of pro-inflammatory cytokines, cell adhesion molecules, and chemotactic factors. Furthermore, lowering calcium ion concentration leads to increased mast cell stability which reduces further histamine release. First-generation antihistamines readily cross the blood-brain barrier and cause sedation and other adverse central nervous system (CNS) effects (e.g. nervousness and insomnia). Second-generation antihistamines are more selective for H1-receptors of the peripheral nervous system (PNS) and do not cross the blood-brain barrier. Consequently, these newer drugs elicit fewer adverse drug reactions.

## Proteins
Gβ (GNB1, P62873); Protein kinase C beta type (PRKCB, P05771); Inositol 1,4,5-trisphosphate receptor type 1 (ITPR1, Q14643); Guanine nucleotide-binding protein G(q) subunit alpha (GNAQ, P50148); 1-phosphatidylinositol 4,5-bisphosphate phosphodiesterase beta-1 (PLCB1, Q9NQ66); Gγ (GNG2, P59768); Nuclear factor NF-kappa-B p105 subunit (NFKB1, P19838); Histamine H1 receptor (HRH1, P35367)

## Metabolites
1,2-diacyl-sn-glycerol; Calcium; Cyclizine; Guanosine diphosphate; Guanosine triphosphate; Histamine; Inositol 1,4,5-trisphosphate; Water; phosphatidylinositol 4,5-bisphosphate

## Steps
1. Transport: Calcium [Endoplasmic Reticulum] => Calcium [Cytoplasm]; transporter: Inositol 1,4,5-trisphosphate receptor type 1 (ITPR1)
2. Histamine H1 receptor (Homo sapiens)_Gαq (Homo sapiens)_Guanosine diphosphate_Gβγ (Homo sapiens) (HRH1, GNAQ, GNB1, GNG2) => Histamine_Histamine H1 receptor (Homo sapiens) (HRH1) + Guanosine triphosphate_Gαq (Homo sapiens) (GNAQ) + Gβγ (GNB1, GNG2); in Cell Membrane
3. Water + phosphatidylinositol 4,5-bisphosphate => 1,2-diacyl-sn-glycerol + Inositol 1,4,5-trisphosphate; catalysed by 1-phosphatidylinositol 4,5-bisphosphate phosphodiesterase beta-1 (PLCB1); in Cell Membrane

## Regulation
[Guanosine triphosphate:Gαq] activates (+) Phospholipase C, beta 1
Histamine activates (+) [Histamine H1 receptor:Gαq:Guanosine diphosphate:Gβγ]
1,2-Diacyl-sn-glycerol activates (+) protein kinase C beta
Inositol 1,4,5-trisphosphate activates (+) Inositol 1,4,5-trisphosphate receptor type 1 (ITPR1)
protein kinase C beta activates (+) Nuclear factor NF-kappa-B p105 subunit (NFKB1)
Calcium activates (+) protein kinase C beta
Cyclizine inhibits (-) [Histamine:Histamine H1 receptor]

## Linked pathways
Mast Cells Release Histamine via Histamine

## References
PMID 22035879, PMID 7913608, PMID 2174351, PMID 11118617, PMID 10760467, PMID 9628581, PMID 27108799, PMID 3095147, PMID 16710414, PMID 10833460, PMID 17974005

Pathway: Cyclizine H1-Antihistamine Action (SMP0058923, PW059857)